MNXR203533: reaction in the MetaNetX namespace

Reaction: reduced [NADPH--hemoprotein reductase] (MNXM1090405) + trans-4-coumaroylshikimate (MNXM2787) + O2 (MNXM735438) = oxidized [NADPH--hemoprotein reductase] (MNXM1090406) + 5-O-[(E)-caffeoyl]-shikimate (MNXM4499) + H2O (WATER)
Not balanced or not checked.

The same reaction in each source database:
- Rhea 82251: trans-4-coumaroylshikimate + reduced [NADPH--hemoprotein reductase] + O2 = 5-O-[(E)-caffeoyl]-shikimate + oxidized [NADPH--hemoprotein reductase] + H2O + H(+)
